Regulated operon: ycsFGI-kipIAR-ycsK
Species: Bacillus subtilis 168
Database: DBTBS 4.1

Genes; Synonyms; Direction; Genome position; function, COG ID and conserved groups, where given
ycsF; +; 457023..457796; COG1540R
ycsG; ycsH; +; 457811..459025; COG1914P
ycsI; +; 459049..459822; COG4336S
kipI; ycsJ; +; 459867..460589; COG2049E
kipA; +; 460592..461599; COG1984E
kipR; ycsO; +; 461615..462367; COG1414K
ycsK; +; 461988..462629
Operon evidence: Genome analysis
Reference: Wang L, et al. (1997)
Comments: Northern blotting results in BSORF show a monocistronic ycsF transcript (0.65 kb), a ycsGI-kipIAR transcript (4.5 kb), and a monocistronic ycsK transcript (0.65 kb).
Binding factor
Regulation; Location; Absolute position; Binding seq.(cis-element); Experimental evidence
KipR; Negative; ND; ND; ND
Wang L, et al. (1997): DB
TnrA; Positive; ND; ND; ND
Wang L, et al. (1997): DB
SigK; Promoter; ND; ND; ND
Kuwana R, et al. (2002): SDS-PAGE, RG
Terminator sequence; Absolute position; Position from stop codon; Free energy [kcal/mol]
Downstream of
GAAAACGCGCCTCATGACAGGCGCGTTTTTTATGTGTGAT >>>>>>> <<<<<<<
ycsK
